Class: ligand-gated ion channel

Ligands:
Approved drug: nicotine (antagonist, selective; human; (α9)5)
Approved drug: nicotine (antagonist, selective; human; α9α10)
α-bungarotoxin (antagonist, selective; human; (α9)5)
α-bungarotoxin (antagonist, selective; human; α9α10)
α-conotoxin RgIA (antagonist, selective; human; α9α10)
RgIA4 (antagonist; pIC50 9.1; rat; α9α10; PMID 28223528)
RgIA4 (antagonist, selective; pIC50 8.8; human; α9α10; PMID 28223528)
[125I]α-bungarotoxin (antagonist; human)
[3H]α-bungarotoxin (antagonist; human)
[3H]methyllycaconitine (antagonist; pKd 8.1; human; α9α10)
muscarine (antagonist, selective; human; (α9)5)
muscarine (antagonist, selective; human; α9α10)
strychnine (antagonist, selective; human; α9α10)
strychnine (antagonist, selective; human; (α9)5)

Rank order of potency: (α9)5: α-bungarotoxin > methyllycaconitine > strychnine ~ tropisetron > tubocurarine; α9α10: α-bungarotoxin > tropisetron = strychnine > tubocurarine (None)

Target: nicotinic acetylcholine receptor α9 subunit
Family: Nicotinic acetylcholine receptors  (nACh)
Genes: human CHRNA9; mouse Chrna9; rat Chrna9